Tricarboxylic acid cycle in Shewanella baltica (strain OS195)

Class: Carbohydrate metabolism

Sub-pathway: succinate from succinyl-CoA (ligase route)
Step 1 of 1: Succinate--CoA ligase [ADP-forming] subunit beta, gene sucC (Sbal195_2626), UniProt A9L532, EC 6.2.1.5
  succinyl-CoA + ADP + phosphate => succinate + ATP + CoA [RHEA:17661]
  succinyl-CoA + GDP + phosphate => GTP + succinate + CoA [RHEA:22120]
  Cofactors: Mg(2+)
  Evidence for the pathway: by sequence model
